Organism: Orientia tsutsugamushi (strain Ikeda) (Rickettsia tsutsugamushi)

Sub-pathway: coproporphyrinogen-III from 5-aminolevulinate
Step 2 of 4: Porphobilinogen deaminase, gene hemC (OTT_1638), UniProt B3CUP9, EC 2.5.1.61
  4 porphobilinogen + H2O = hydroxymethylbilane + 4 NH4(+) [RHEA:13185]
  Cofactors: dipyrromethane
  Evidence for the pathway: by sequence model
Step 4 of 4: Uroporphyrinogen decarboxylase, gene hemE (OTT_0515), UniProt B3CR66, EC 4.1.1.37
  uroporphyrinogen III + 4 H(+) = coproporphyrinogen III + 4 CO2 [RHEA:19865]
  Location: Cytoplasm
  Evidence for the pathway: by sequence model

Pathway: protoporphyrin-IX biosynthesis (porphyrin-containing compound metabolism) in Orientia tsutsugamushi (strain Ikeda) (Rickettsia tsutsugamushi).
